# ACOT4
Type: protein
Organism: Homo sapiens
Identifier: Q8N9L9
Protein name: Peroxisomal succinyl-coenzyme A thioesterase

Targets:
ACOT4 up-regulates the quantity of coenzyme A(4-) (small molecule) by chemical modification. PMID 33148467
ACOT4 up-regulates the quantity of glutarate(2-) (small molecule) by chemical modification. PMID 33148467
ACOT4 down-regulates the quantity of glutaryl-CoA(5-) (small molecule) by chemical modification. PMID 33148467
ACOT4 down-regulates the quantity of succinyl-CoA(5-) (small molecule) by chemical modification. PMID 33148467